Reaction: ATP + Coenzyme A + 3-Chloropropanoic acid <-> Diphosphate + AMP + 3-Chloropropanoyl-CoA (SABIO-RK)

Saccharomyces cerevisiae: acetate---CoA ligase (EC 6.2.1.1), ACS1 (Q01574), ACS2 (P52910). Source: Substrate specificity of acetyl coenzyme A synthetase (PMID 2884217).
  - 3-Chloropropanoic acid + ATP + Coenzyme A => AMP + 3-Chloropropanoyl-CoA + Diphosphate